Succinate as a New Actor in Pluripotency and Early Development?
Succinate as a New Actor in Pluripotency and Early Development?. Damien Detraux, et al. Metabolites. 2022 Jul;12(7):651. PMC9325148, F2

Intracellular signaling triggered by SUCNR1. Depending on the context, SUCNR1 signals lead to either the activation or inhibition of the adenylate cycle (AC), regulating the levels of cyclic adenosyl monophosphate (cAMP). In turn, this metabolite regulates the activity of PKA, leading to the activation of the cAMP response element-binding protein (CREB) and the caspase-3 cell death pathway. SUCNR1 activation also regulates the activity of PLC, able to cleave the Phosphatidylinositol 4,5-bisphosphate (PIP2) into diacylglycerol (DAG) and IP3 at the plasma membrane. DAG is then capable of activating the protein kinase C (PKC) and subsequent activation of ERK1/2. Together these actors participate in the induction of mitochondrial fission through phosphorylation of the mitochondrial fission factor (MFF) and the recruitment of the dynamin-related protein 1 (DRP1). IP3 triggers the release of calcium ions (Ca2+) from the endoplasmic reticulum (ER). This Ca2+ increase can favorize the activation of PKC, activate the nitric oxide (NO) production by the endothelial nitric oxide synthase (eNOS) and activate the kinase activity CAMKII. This kinase can activate the CREB transcription factor controlling the expression of genes encoding the cyclooxygenases 1 and 2 (COX1/2), among others. These enzymes then produce prostaglandin E2 (PGE2). Figure created with BioRender.com.

Candidate Homo sapiens genes, from OCR of the figure and alias matching: MT-CO2, MT-CO1, C2, SUCNR1, MFF
